Causal activity model. Organism: Mus musculus.

1. endopeptidase activity, enabled by Ide [PMID 27703010]
   input: Ins2 [PMID 27703010]
   occurs in: endosome lumen [PMID 27703010]
   part of: insulin catabolic process (part of insulin receptor recycling) [PMID 27703010]
   is causally upstream of, positive effect (+) step 6 (Ptpn1 protein tyrosine phosphatase activity); step 4 (Ptpn2 protein tyrosine phosphatase activity)

2. molecular function activator activity, enabled by Atp6ap1 [PMID 22087256]
   occurs in: endosome membrane (part of endosome) [PMID 22087256]
   part of: insulin receptor recycling
   directly positively regulates (+) step 3 (proton-transporting V-type ATPase complex proton transmembrane transporter activity) [PMID 22087256]

3. proton transmembrane transporter activity, enabled by proton-transporting V-type ATPase complex (made of proton-transporting V-type ATPase, V0 domain (made of Atp6v0a2, Atp6v0b, Atp6v0c, Atp6v0d1, Atp6v0e), proton-transporting V-type ATPase, V1 domain (made of Atp6v1a, Atp6v1b2, Atp6v1c1, Atp6v1d, Atp6v1e2, Atp6v1f, Atp6v1g1, Atp6v1h)) [PMID 12163484, PMID 12963731]
   ends in: endosome lumen (part of endosome)
   has part: ATP hydrolysis activity [PMID 12163484]
   occurs in: endosome membrane (part of endosome)
   part of: insulin receptor recycling [PMID 12163484]
   starts from: cytosol
   is causally upstream of, positive effect (+) step 6 (Ptpn1 protein tyrosine phosphatase activity); step 5 (Ctsd endopeptidase activity); step 4 (Ptpn2 protein tyrosine phosphatase activity) [PMID 3926564]

4. protein tyrosine phosphatase activity, enabled by Ptpn2 [PMID 15632081]
   input: Insr [PMID 15632081]
   occurs in: endosome lumen (part of endosome) [PMID 12612081]
   part of: insulin receptor recycling [PMID 15632081]
   provides input for step 7 (Sorl1 protein binding)

5. endopeptidase activity, enabled by Ctsd [PMID 27703010]
   input: Ins2 [PMID 27703010]
   occurs in: endosome lumen (part of endosome) [PMID 27703010]
   part of: insulin receptor recycling [PMID 27703010]; insulin catabolic process (part of insulin receptor recycling) [PMID 27703010]

6. protein tyrosine phosphatase activity, enabled by Ptpn1 [PMID 15632081, PMID 17068137]
   input: Insr [PMID 17068137]
   occurs in: endosome lumen (part of endosome) [PMID 23639442]
   part of: insulin receptor recycling [PMID 17068137]
   provides input for step 7 (Sorl1 protein binding)

7. protein binding, enabled by Sorl1 [PMID 27322061]
   input: Insr [PMID 27322061]
   part of: endocytic recycling (part of insulin receptor recycling; starts from endosome membrane (part of endosome); ends in plasma membrane; primary input Insr) [PMID 27322061]

8. ATP hydrolysis activity, enabled by proton-transporting V-type ATPase, V1 domain (made of Atp6v1a, Atp6v1b2, Atp6v1c1, Atp6v1d, Atp6v1e2, Atp6v1f, Atp6v1g1, Atp6v1h) [PMID 12163484]

Gene products: Atp6ap1, Atp6v0a2, Atp6v0b, Atp6v0c, Atp6v0d1, Atp6v0e, Atp6v1a, Atp6v1b2, Atp6v1c1, Atp6v1d, Atp6v1e2, Atp6v1f, Atp6v1g1, Atp6v1h, Ctsd, Ide, Ins2, Insr, Ptpn1, Ptpn2, Sorl1

Model: Insulin receptor recycling (Mouse)